GET2 (SGD:S000000885)
Organism: Saccharomyces cerevisiae S288C
Type: Gene Ontology causal activity model

Annotated activities:
- GET2 acts in tail-anchored membrane protein insertion into ER membrane [genetic interaction: PMID 18724936]
- GET2 acts in mitophagy [mutant phenotype: PMID 29673596]
- GET2 acts in retrograde vesicle-mediated transport, Golgi to endoplasmic reticulum [direct assay: PMID 16269340]
- GET2 has protein-membrane adaptor activity [genetic interaction: PMID 18724936]
Other statements:
- GET2 (located in endoplasmic reticulum) [high throughput direct assay: PMID 26928762]
- GET2 (part of GET complex) [genetic interaction: PMID 16269340]